MNXR201202: reaction in the MetaNetX namespace

Reaction: 3beta-hydroxy-5beta-androstane-17-one (MNXM1106950) + NADP(+) (MNXM5) = H(+) (MNXM1) + 5beta-androstane-3,17-dione (MNXM727351) + NADPH (MNXM738702)
Mass and charge balanced.
Compounds:
- 3beta-hydroxy-5beta-androstane-17-one (MNXM1106950; chebi:89524), C19H30O2, charge 0, SMILES C[C@]12CC[C@H](O)C[C@H]1CC[C@@H]1[C@@H]2CC[C@]2(C)C(=O)CC[C@@H]12
- NADP(+) (MNXM5; chebi:58349), C21H25N7O17P3, charge -3, SMILES NC(=O)C1=CC=C[N+]([C@@H]2O[C@H](COP(=O)([O-])OP(=O)([O-])OC[C@H]3O[C@@H](N4C=NC5=C4N=CN=C5N)[C@H](OP(=O)([O-])[O-])[C@@H]3O)[C@@H](O)[C@H]2O)=C1
- H(+) (MNXM1; mnx:PROTON), H, charge 1, SMILES [H+]
- 5beta-androstane-3,17-dione (MNXM727351; chebi:16985), C19H28O2, charge 0, SMILES C[C@]12CCC(=O)C[C@H]1CC[C@@H]1[C@@H]2CC[C@]2(C)C(=O)CC[C@@H]12
- NADPH (MNXM738702; chebi:57783), C21H26N7O17P3, charge -4, SMILES NC(=O)C1=CN([C@@H]2O[C@H](COP(=O)([O-])OP(=O)([O-])OC[C@H]3O[C@@H](N4C=NC5=C4N=CN=C5N)[C@H](OP(=O)([O-])[O-])[C@@H]3O)[C@@H](O)[C@H]2O)C=CC1

The same reaction in each source database:
- Rhea 69036: 5beta-androstane-3,17-dione + NADPH + H(+) = 3beta-hydroxy-5beta-androstane-17-one + NADP(+)
